Organism: Arabidopsis thaliana
Source: PlantGSEA

Genes (85):
ACD6, ACHT1, ACL, ACX5, AGP16, AIR1, AMT1;2, ARAB-1, AT1G04350, AT1G11050, AT1G23205, AT1G51400, AT1G62480, AT2G04690, AT2G16660, AT2G19310, AT2G22660, AT2G29340, AT2G30810, AT2G32880, AT2G34170, AT2G35820, AT2G37130, AT2G38870, AT3G52070,
AT4G00780, AT4G19420, AT4G19530, AT4G24780, AT4G27450, AT4G33960, AT4G35750, AT4G37520, AT4G38840, AT4G39780, AT5G64100, BGL2, CA1, CA2, CCL, CHI, CML30, CRK29, CYP706A1, CYP79B3, CYP79F1, EXPA1, EXPA4, EXPA8, FD1,
GDH1, GSTU18, GSTU7, HB16, HHP3, HSP70, HSP90.1, IAGLU, J20, JAL34, Lhca6, LHCB4.3, LOX1, LSH10, LURP1, MYB76, NAC041, NAP, NF-YB3, OPR1, PIP2B, PR5, PSAE-2, PTAC16, RMA2,
RS2Z33, RSZ21, SEN1, SERAT2;1, SNG1, SQE6, SR30, TIP2;2, WAK2, XTH7

Downregulated genes in Ws-2 ecotype with cold treatment (Table S3 PubmedID:12172015)

Gene set: FOWLER_COLD_WS-2_DN
Significantly, CBF expression at warm temperatures repressed the expression of eight genes that also were downregulated by low temperature, indicating that in addition to gene induction, gene repression is likely to play an integral role in cold acclimation.
Authors: Sarah Fowler and Michael F. Thomashow
Collection: Literature
